MNXR164698: reaction in the MetaNetX namespace

Reaction: 7-(5-amino-3,6-dioxocyclohexa-1,4-dien-1-yl)-7-hydroxy-2,6-dimethyl-3,5-dioxoheptanoyl-[streptovaricin PKS] + a reduced two electron carrier = 7-(3-amino-2,5-dihydroxyphenyl)-7-hydroxy-2,6-dimethyl-3,5-dioxoheptanoyl-[streptovaricin PKS] + Acceptor
Not balanced or not checked.
Compounds:
- 7-(5-amino-3,6-dioxocyclohexa-1,4-dien-1-yl)-7-hydroxy-2,6-dimethyl-3,5-dioxoheptanoyl-[streptovaricin PKS] (MNXM1089793; metacycM:Ox-Tetraketide-Streptovaricin-PKS), C29H40N4O14PS*2, charge -1, SMILES [*]N[C@@H](COP(=O)([O-])OCC(C)(C)[C@@H](O)C(=O)NCCC(=O)NCCSC(=O)C(C)C(=O)CC(=O)C(C)C(O)C1=CC(=O)C=C(N)C1=O)C([*])=O
- a reduced two electron carrier (MNXM36; metacycM:Donor-H2), H4*, charge 0, SMILES [H][*]([H])([H])[H]
- 7-(3-amino-2,5-dihydroxyphenyl)-7-hydroxy-2,6-dimethyl-3,5-dioxoheptanoyl-[streptovaricin PKS] (MNXM1089847; metacycM:Tetraketide-OH-Streptovaricin-PKS), C29H42N4O14PS*2, charge -1, SMILES [*]N[C@@H](COP(=O)([O-])OCC(C)(C)[C@@H](O)C(=O)NCCC(=O)NCCSC(=O)C(C)C(=O)CC(=O)C(C)C(O)C1=CC(O)=CC(N)=C1O)C([*])=O
- Acceptor (MNXM8975; keggC:C00028)

The same reaction in each source database:
- MetaCyc RXN-20271: 7-(3-amino-2,5-dihydroxyphenyl)-7-hydroxy-2,6-dimethyl-3,5-dioxoheptanoyl-[streptovaricin PKS] + an oxidized electron carrier => 7-(5-amino-3,6-dioxocyclohexa-1,4-dien-1-yl)-7-hydroxy-2,6-dimethyl-3,5-dioxoheptanoyl-[streptovaricin PKS] + a reduced two electron carrier
